Significant correlation of degree centrality between the OncoPPi BC network and our BC integrated network (p < 0.05), (r2 = 0.23688)
Gene prioritization, communality analysis, networking and metabolic integrated pathway to better understand breast cancer pathogenesis. Andrés López-Cortés, et al. Sci Rep. 2018;8:16679. PMC6232116, Figure 4

Significant correlation of degree centrality between the OncoPPi BC network and our BC integrated network (p < 0.05), (r2 = 0.23688). This sub-network is conformed by genes of the most relevant communities (k-clique 9), pathogenic genes (G1 + G2), PAM50 genes, and genes of the ERBB, PI3K-AKT, FOXO, and HIF- signaling pathways in BC.

Text mining of the figure suggests these Homo sapiens genes: AR, CBL, ESR1, HSP90AA1, SMAD4, IKBKB, GAB1, NFKB1, FGF4, JAK2, ARNT, IL2RG, SOS1, CDK6, STAT3, HGF, CTNNB1, JAK1, EGFR, MAPK8, INS, MAPK14, FOXO1, FYN, JUN, RAF1, ITGA6, FOS, MYC, PIK3CA, ITGAV, AKT1, RELA, TP53, MTOR, ITGB4, MLST8, CDC42, CDK4, RAC1, ERBB3, GSK3B, SHC1, CCND1, SRC, CHUK, IL2, IRS1, RPS6KB1, STK11
